Regulon: Leu_leader regulon
Species: Aggregatibacter aphrophilus NJ8700
Database: RegPrecise 3
Biological process: Branched-chain amino acid biosynthesis
Regulator family: RF00512
Regulog: Leu_leader - Pasteurellales
Regulator type: RNA regulatory element
Size: 4 genes in 2 operons
Method: comparative genomics reconstruction; positions are relative to the first gene's start codon

Regulated operons:
- leuB-leuC-leuD. Element: CTTCGTAGGGACAGG... at -98 (score 18.9). Genes: leuB (NT05HA_1565): 3-isopropylmalate dehydrogenase (EC 1.1.1.85); leuC (NT05HA_1566): 3-isopropylmalate dehydratase large subunit (EC 4.2.1.33); leuD (NT05HA_1567): 3-isopropylmalate dehydratase small subunit (EC 4.2.1.33).
- leuA. Element: AGGATTTTTTTATGT... at -201 (score 15.7). Genes: leuA (NT05HA_1564): 2-isopropylmalate synthase (EC 2.3.3.13).
